RPAP2: pathway-derived functional interactions
Reactome functional interaction network. Organism: Homo sapiens.

- RPAP2 acts on [catalysis, same complex, shared input] ELL, ELL2, ELL3, ICE1, ICE2, INTS1, INTS10, INTS11, INTS12, INTS13, INTS14, INTS2, INTS3, INTS4, INTS5, INTS6, INTS7, INTS8, INTS9, NABP1, NABP2, ZC3H8.
- RPAP2 is acted on by [activation] PCF11, SSU72, SUPT4H1, SUPT5H.
- RPAP2 is functionally linked, without direction, to [same complex, shared input] CCNK, CCNT1, CCNT2, CDK7, CDK9, GTF2A1, GTF2A2, GTF2B, GTF2E1, GTF2E2, GTF2F1, GTF2F2, NCBP1, NCBP2, PHAX, POLR2A, POLR2B, POLR2C, POLR2D, POLR2E, POLR2F, POLR2G, POLR2H, POLR2I, POLR2J, POLR2K, POLR2L, POU2F1, POU2F2, RPRD1A, RPRD1B, RPRD2, SNAPC1, SNAPC2, SNAPC3, SNAPC4, SNAPC5, SP1, SRRT, TAF11, TAF13, TAF5, TAF6, TAF8, TAF9, TBP, ZNF143.